Organism: Homo sapiens

Components:
- CBX7 (Chromobox protein homolog 7, UniProt O95931)
- PCGF2 (Polycomb group RING finger protein 2, UniProt P35227)
- PHC1 (Polyhomeotic-like protein 1, UniProt P78364)
- RNF2 (E3 ubiquitin-protein ligase RING2, UniProt Q99496)

EC: 2.3.2.27
PDB structures: 3GS2
Evidence: biological system reconstruction evidence based on inference from background scientific knowledge used in manual assertion (ECO:0005547)
References: PMID 20696397, PMID 28087428, PMID 33202645, PMID 34009336, PMID 34680880, PMID 34659360

Complex: Polycomb repressive complex 1, RING2-PCGF2-CBX7-PHC1 variant
Complex Portal accession: CPX-7530
Also called: RING1B-PCGF2-CBX7-PHC1 complex; cPRC1.2 complex; Canonical PRC1 complex

E3 ubiquitin-protein ligase that acts as a transcriptional repressor by mediating the monoubiquitination of Lys-119 of histone H2A, compacting chromatin, stalling RNA polymerase II and transcriptionally silencing genes. CBX7 plays a role in stem cell self-renewal.

Properties: The RING2 and PCGF components associate through extensive contacts between partially hydrophilic surfaces of their RING fingers, forming a heterodimeric RING ubiquitin ligase. The Ub-like motif in RING2 binds the CBX protein. Ub-like motifs of PCGF2/4 proteins bind PHC family members. PRC1 aggregates may form in a cooperativity-driven, hierarchical manner, for example through heterodimerization of RING1-RING2. MBT domain (IPR004092) proteins are often found associated with these complexes.

Gene Ontology: chromatin (GO:0000785); heterochromatin formation (GO:0031507); PRC1 complex (GO:0035102); negative regulation of DNA-templated transcription (GO:0045892); histone ubiquitin ligase activity (H2A-K119 specific) (GO:0140862)